Organism: Bacteroides thetaiotaomicron (strain ATCC 29148 / DSM 2079 / JCM 5827 / CCUG 10774 / NCTC 10582 / VPI-5482 / E50)

Sub-pathway: AMP from IMP
Step 1 of 2: Adenylosuccinate synthetase, gene purA (BT_1843), UniProt Q8A6N4, EC 6.3.4.4
  IMP + L-aspartate + GTP = N(6)-(1,2-dicarboxyethyl)-AMP + GDP + phosphate + 2 H(+) [RHEA:15753]
  Cofactors: Mg(2+)
  Location: Cytoplasm
  Function: Plays an important role in the de novo pathway of purine nucleotide biosynthesis. Catalyzes the first committed step in the biosynthesis of AMP from IMP.
  Evidence for the pathway: by sequence model

Pathway: AMP biosynthesis via de novo pathway (purine metabolism) in Bacteroides thetaiotaomicron (strain ATCC 29148 / DSM 2079 / JCM 5827 / CCUG 10774 / NCTC 10582 / VPI-5482 / E50).
